Sudoxicam (USAN/INN)
KEGG drug D05937

[Properties]
- Formula: C13H11N3O4S2
- Exact mass: 337.0191
- Mol weight: 337.38

[Efficacy]
- Anti-inflammatory

[Interactions]
- DDI search

[Class]
- Anti-inflammatory
- DG01504  Nonsteroidal anti-inflammatory drug (NSAID)
- DG01910  Anti-inflammatory drug, oxicams

[Classification]
- Drug groups > Anti-inflammatory > DG01504  Nonsteroidal anti-inflammatory drug (NSAID) > DG01910  Anti-inflammatory drug, oxicams

[Comment]
- Oxicams

[Cross-references]
- CAS: 34042-85-8
- PubChem: 47207595
- LigandBox: D05937
- J-GLOBAL: J20.450A
